Organism: Chlorobium phaeovibrioides (strain DSM 265 / 1930) (Prosthecochloris vibrioformis (strain DSM 265))

Member: D-alanine--D-alanine ligase, gene ddl (Cvib_0722), UniProt A4SE28, EC 6.3.2.4
  2 D-alanine + ATP = D-alanyl-D-alanine + ADP + phosphate + H(+) [RHEA:11224]
  Cofactors: Mg(2+), Mn(2+)
  Location: Cytoplasm
  Evidence for the pathway: by sequence model
Member: Phospho-N-acetylmuramoyl-pentapeptide-transferase, gene mraY (Cvib_1756), UniProt A4SH05, EC 2.7.8.13
  UDP-N-acetyl-alpha-D-muramoyl-L-alanyl-gamma-D-glutamyl-meso-2,6-diaminopimeloyl-D-alanyl-D-alanine + di-trans,octa-cis-undecaprenyl phosphate = di-trans,octa-cis-undecaprenyl diphospho-N-acetyl-alpha-D-muramoyl-L-alanyl-D-glutamyl-meso-2,6-diaminopimeloyl-D-alanyl-D-alanine + UMP [RHEA:28386]
  Cofactors: Mg(2+)
  Location: Cell inner membrane; Multi-pass membrane protein
  Function: Catalyzes the initial step of the lipid cycle reactions in the biosynthesis of the cell wall peptidoglycan: transfers peptidoglycan precursor phospho-MurNAc-pentapeptide from UDP-MurNAc-pentapeptide onto the lipid carrier undecaprenyl phosphate, yielding undecaprenyl-pyrophosphoryl-MurNAc-pentapeptide, known as lipid I.
  Evidence for the pathway: by sequence model
Member: UDP-N-acetylglucosamine 1-carboxyvinyltransferase, gene murA (Cvib_1214), UniProt A4SFG7, EC 2.5.1.7
  phosphoenolpyruvate + UDP-N-acetyl-alpha-D-glucosamine = UDP-N-acetyl-3-O-(1-carboxyvinyl)-alpha-D-glucosamine + phosphate [RHEA:18681]
  Location: Cytoplasm
  Function: Cell wall formation. Adds enolpyruvyl to UDP-N-acetylglucosamine.
  Evidence for the pathway: by sequence model
Member: UDP-N-acetylmuramate--L-alanine ligase, gene murC (Cvib_1752), UniProt A4SH01, EC 6.3.2.8
  UDP-N-acetyl-alpha-D-muramate + L-alanine + ATP = UDP-N-acetyl-alpha-D-muramoyl-L-alanine + ADP + phosphate + H(+) [RHEA:23372]
  Location: Cytoplasm
  Function: Cell wall formation.
  Evidence for the pathway: by sequence model
Member: UDP-N-acetylmuramoylalanine--D-glutamate ligase, gene murD (Cvib_1755), UniProt A4SH04, EC 6.3.2.9
  UDP-N-acetyl-alpha-D-muramoyl-L-alanine + D-glutamate + ATP = UDP-N-acetyl-alpha-D-muramoyl-L-alanyl-D-glutamate + ADP + phosphate + H(+) [RHEA:16429]
  Location: Cytoplasm
  Evidence for the pathway: by sequence model
Member: UDP-N-acetylglucosamine--N-acetylmuramyl-(pentapeptide) pyrophosphoryl-undecaprenol N-acetylglucosamine transferase, gene murG (Cvib_1753), UniProt A4SH02, EC 2.4.1.227
  di-trans,octa-cis-undecaprenyl diphospho-N-acetyl-alpha-D-muramoyl-L-alanyl-D-glutamyl-meso-2,6-diaminopimeloyl-D-alanyl-D-alanine + UDP-N-acetyl-alpha-D-glucosamine = di-trans,octa-cis-undecaprenyl diphospho-[N-acetyl-alpha-D-glucosaminyl-(1->4)]-N-acetyl-alpha-D-muramoyl-L-alanyl-D-glutamyl-meso-2,6-diaminopimeloyl-D-alanyl-D-alanine + UDP + H(+) [RHEA:31227]
  Location: Cell inner membrane; Peripheral membrane protein; Cytoplasmic side
  Evidence for the pathway: by sequence model

Pathway: peptidoglycan biosynthesis (cell wall biogenesis) in Chlorobium phaeovibrioides (strain DSM 265 / 1930) (Prosthecochloris vibrioformis (strain DSM 265)).
